Caption: Proposed regulatory pathways involving two transcriptional activators, TSF1 and EfSTE12, and leading to the production of elsinochrome (ESC) and conidia in Elsinoë fawcettii. On exposure to light, ESC assumes an activated triplet state which reacts with oxygen to produce superoxide (O2·−) through a reducing substrate (R) or singlet oxygen (1O2) via an energy relay reaction. A cross indicates an inhibitory effect for ESC biosynthesis, presumably by blocking the expression of TSF1 and thus of the elsinochrome‐biosynthetic genes. A filled rectangle indicates the inhibitory activity of expression of the ESC biosynthetic genes. TSF1 is also required for conidiation. The regulation of ESC biosynthesis by EfSTE12 bypasses TSF1 and is probably controlled by a mitogen‐activated protein kinase (MAPK)‐mediated signalling pathway.
Paper: Elsinoë fawcettii and Elsinoë australis: the fungal pathogens causing citrus scab. KUANG‐REN CHUNG. Mol Plant Pathol. 2011 Feb;12(2):123-135. PMC6640467, F6
Pathway figure: Proposed regulatory pathways involving two transcriptional activators, TSF1 and EfSTE12, and leading to the production of elsinochrome (ESC) and conidia in Elsinoë fawcettii
